# Trimethylamine-N-oxide reductase TorAC complex
Organism: Escherichia coli K-12
Complex Portal accession: CPX-319
Also called: TMAO reductase

Reduces trimethylamine-N-oxide (TMAO) to trimethylamine, enabling its use under anaerobic conditions as an electron acceptor for the oxidation of organic substrates and the production of energy. TorAC is also present under aerobic conditions, when production of alkaline trimethylamine may balance the acidification of the cell caused by generation of acetic acid caused by glycerol utilization.

Properties: The folded TorA protein crosses the inner membrane by using the TAT pathway. TorC is oriented towards the periplasm and anchored to the inner membrane by an N-terminal hydrophobic segment. The N-terminal membrane-anchored domain of TorC binds TorA, correctly positioning TorC to transfer electrons directly to the catalytic site of TorA, allowing the reduction of TMAO. The proposed electron transfer pathway is from menaquinones to TorC N-terminus, then from TorC N-terminus to the TorC C-terminus, and finally to TorA.

Gene Ontology: aerobic respiration (GO:0009060); regulation of pH (GO:0006885); trimethylamine-N-oxide reductase (cytochrome c) activity (GO:0050626); trimethylamine-N-oxide reductase (cytochrome c) complex (GO:1904852); quinone binding (GO:0048038); electron carrier activity (GO:0009055); outer membrane-bounded periplasmic space (GO:0030288); anaerobic electron transport chain (GO:0019645)

Components:
heme (CHEBI:30413), 5 copies
Mo(=O)-bis(molybdopterin guanine dinucleotide)(4-) (CHEBI:60539), 1 copy
torA (Trimethylamine-N-oxide reductase 1, UniProt P33225)
torC (Cytochrome c-type protein TorC, UniProt P33226)

EC: 1.7.2.3
Evidence: physical interaction evidence used in manual assertion (ECO:0000353); intact:EBI-11428284